Organism: Rattus norvegicus

Receptors in cell-cell communication lists:
1. Lrrtm4 (Leucine-rich repeat transmembrane neuronal protein 4): listed by ConnectomeDB2025; inferred from the human pair; PMID 23911103
2. Ptprs (Receptor-type tyrosine-protein phosphatase S): listed by ConnectomeDB2025; PMID 29934346

Ligand: Gpc4